Human presenilin 1 and 2 (PSEN1 and PSEN2) subnetworks
Global networks of functional coupling in eukaryotes from comprehensive data integration. Andrey Alexeyenko, et al. Genome Res. 2009 Jun;19(6):1107-1116. PMC2694487, F5

Comparative network analysis in FunCoup. (A) Subnetworks in human (middle), mouse (top), and fly (left) were generated by submitting human presenilin 1 and 2 (PSEN1 and PSEN2) to FunCoup, asking for one step of network expansion keeping the 20 strongest links with P > 0.5, and inclusion of orthologous subnetworks in mouse and fly. At the lower right are two newly predicted interactors of the gamma secretase complex, BET1 and LFNG. On the right, the color legend for the links is shown in terms of evidence type. Species are indicated by gene symbol prefixes: has, human; mmu, mouse; and dme, fly. Supplemental Figure 8 presents alternative views by species source or predicted class. The jSquid XML source to this figure is available as supplementary file psen_lfng_bet.xml. (B) Using FunCoup to identify novel candidate genes in Parkinson's disease. We here employ orthologous networks in human (left) and yeast (right, squares). Novel candidates were extracted by looking for human genes that were coupled both to known PD genes and to orthologs of yeast alpha-synuclein toxicity modifiers. This resulted in 12 novel candidate PD genes (red circles). PD and alpha-synuclein toxicity modifier genes not connected to these 12 genes were omitted from the network for clarity. Edge categories are shown in the figure. Node categories are as follows: (yellow) known human PD genes from the pathway KEGG05020 (triangles) and their yeast orthologs (squares); (blue) yeast modifiers of a-synuclein toxicity (squares) and their human orthologs (circles); (red) 12 novel human PD candidate genes (circles) and their yeast orthologs (squares); and larger shapes labeled “collapsed,” grouped genes—inparalogs, except for UBE2 that represents four ubiquitin-conjugating enzymes with similar molecular function. For details on how the subnetwork was generated, see Supplemental Methods; for a large scale prospective of the presented subinteractome, see Supplemental Figure 10.

Text mining of the figure suggests these Homo sapiens genes: PSENEN, PSEN2, LFNG, SNCA, GPR37, ACE, YKT6
